Type: synthetic organic, approved drug

Targets:
ASIC1 [ASIC1] (channel blocker, non-selective; pIC50 3.5; human; ASIC1a; PMID 11588175, 28949138)
COX-1 [PTGS1] (inhibitor, inhibition; pIC50 5.5; human; PMID 9544212)
COX-2 [PTGS2] (inhibitor, inhibition; pIC50 5.9; human; PMID 22091869)
Peroxisome proliferator-activated receptor-γ (agonist, full agonist, non-selective; unknown; PMID 11755111, 14646253)
Proton-coupled Amino acid Transporter 1 [SLC36A1] (inhibitor, inhibition; pIC50 3.0; human; PMID 39861697)
SMCT1 [SLC5A8] (inhibitor, inhibition, non-selective; pIC50 4.2; human; PMID 16729224)

Ligand: ibuprofen